Organism: Homo sapiens

Receptors in cell-cell communication lists:
1. FAT4 (Protocadherin Fat 4): listed by Baccin 2019 (via LIANA), ConnectomeDB2025, NicheNet v2, OmniPath ligrecextra; most lists have ligand and receptor the other way round; PMID 28826487, 36797229
2. RYK (Inactive tyrosine-protein kinase RYK): listed by NicheNet v1; predicted

Ligand: DCHS1
Protein name: Protocadherin-16